Molybdopterin biosynthesis in Geobacter sulfurreducens (strain ATCC 51573 / DSM 12127 / PCA)

Class: Cofactor biosynthesis

Member: GTP 3',8-cyclase, gene moaA (GSU3146), UniProt Q747W9, EC 4.1.99.22
  GTP + AH2 + S-adenosyl-L-methionine = (8S)-3',8-cyclo-7,8-dihydroguanosine 5'-triphosphate + 5'-deoxyadenosine + L-methionine + A + H(+) [RHEA:49576]
  Cofactors: [4Fe-4S] cluster
  Evidence for the pathway: by sequence model
Member: Cyclic pyranopterin monophosphate synthase, gene moaC (GSU2704), UniProt Q749N8, EC 4.6.1.17
  (8S)-3',8-cyclo-7,8-dihydroguanosine 5'-triphosphate = cyclic pyranopterin phosphate + diphosphate [RHEA:49580]
  Function: Catalyzes the conversion of (8S)-3',8-cyclo-7,8-dihydroguanosine 5'-triphosphate to cyclic pyranopterin monophosphate (cPMP).
  Evidence for the pathway: by sequence model
